Pathway: 7-cyano-7-deazaguanine biosynthesis
Organism: Clostridium acetobutylicum (strain ATCC 824 / DSM 792 / JCM 1419 / IAM 19013 / LMG 5710 / NBRC 13948 / NRRL B-527 / VKM B-1787 / 2291 / W)

Class: Purine metabolism

Member: 7-cyano-7-deazaguanine synthase, gene queC (CA_C3627), UniProt Q97D53, EC 6.3.4.20
  7-carboxy-7-carbaguanine + NH4(+) + 2 ATP => 7-cyano-7-carbaguanine + 2 AMP + 2 diphosphate + 2 H(+) [RHEA:27982]
  7-carboxy-7-carbaguanine + ATP + H(+) => 7-carboxyadenylyl-7-carbaguanine + diphosphate [RHEA:85175]
  7-carboxyadenylyl-7-carbaguanine + NH4(+) => 7-amido-7-carbaguanine + AMP + 2 H(+) [RHEA:85179]
  7-amido-7-carbaguanine + ATP => 7-iminomethyladenylyl-7-carbaguanine + diphosphate [RHEA:85183]
  7-iminomethyladenylyl-7-carbaguanine => 7-cyano-7-carbaguanine + AMP + H(+) [RHEA:85187]
  Cofactors: Zn(2+)
  Function: Catalyzes the ATP-dependent conversion of 7-carboxy-7-deazaguanine (CDG) to 7-cyano-7-deazaguanine (preQ(0)).
  Evidence for the pathway: by sequence model
Member: 7-carboxy-7-deazaguanine synthase, gene queE (CA_C3625), UniProt Q97D55, EC 4.3.99.3
  6-carboxy-5,6,7,8-tetrahydropterin + H(+) = 7-carboxy-7-carbaguanine + NH4(+) [RHEA:27974]
  Cofactors: [4Fe-4S] cluster, S-adenosyl-L-methionine, Mg(2+)
  Function: Catalyzes the complex heterocyclic radical-mediated conversion of 6-carboxy-5,6,7,8-tetrahydropterin (CPH4) to 7-carboxy-7-deazaguanine (CDG), a step common to the biosynthetic pathways of all 7-deazapurine-containing compounds.
  Evidence for the pathway: by sequence model
